MNXR176265: RGAE

Reaction: acetate (MNXM26) + Rhamnogalacturonans-I (MNXM740404) = 2-O-acetyl-Rhamnogalacturns (MNXM728396) + H2O (WATER)
Not balanced or not checked.
EC numbers: 3.1.1.86 (rhamnogalacturonan acetylesterase)

The same reaction in each source database:
- ModelSEED rxn22387 (RGAE; RXN-12097.c; rhamnogalacturonan 2/3-O-acetyl-alpha-D-galacturonate O-acetylhydrolase; rhamnogalacturonan acetylesterase): H2O + 2-O-acetyl-Rhamnogalacturns = Acetate + Rhamnogalacturonans-I
